MacrophageMannoseR;SCAR
Organism: Homo sapiens
Source: Almen2009, classes

Members (4):
LY75, MRC1, MRC2, PLA2R1